Reaction: Phytoceramide (MNXM1107876) + 2 Ferrocytochrome b5 (MNXM726616) + O2 (MNXM735438) = a (4R,8Z)-4-hydroxysphing-8-enine ceramide (MNXM146462) + 2 Ferricytochrome b5 (MNXM726598) + 2 H2O (WATER)
Not balanced or not checked.
Compounds:
- Phytoceramide (MNXM1107876; keggC:C12145), C19H38NO4*, charge 0, SMILES [*]C(=O)N[C@@H](CO)[C@H](O)[C@H](O)CCCCCCCCCCCCCC
- Ferrocytochrome b5 (MNXM726616; keggC:C00999)
- O2 (MNXM735438; chebi:15379), O2, charge 0, SMILES O=O
- a (4R,8Z)-4-hydroxysphing-8-enine ceramide (MNXM146462; chebi:85951), C19H36NO4*, charge 0, SMILES [*]C(=O)N[C@@H](CO)[C@H](O)[C@H](O)CCC/C=C\CCCCCCCCC
- Ferricytochrome b5 (MNXM726598; keggC:C00996)
- H2O (WATER; mnx:WATER), H2O, charge 0, SMILES [H]O[H]

The same reaction in each source database:
- KEGG: Phytoceramide + 2 Ferrocytochrome b5 + Oxygen + 2 H+ <=> (4R,8Z)-4-Hydroxysphing-8-enine ceramide + 2 Ferricytochrome b5 + 2 H2O

Names: (4R)-4-hydroxysphinganine ceramide,ferrocytochrome b5:oxygen oxidoreductase (8,9-cis-dehydrogenating); sphingolipid 8-(E/Z)-desaturase
EC numbers: 1.14.19.29 (sphingolipid 8-(E/Z)-desaturase)
Source identifiers: KEGG R11010
MetaNetX MNXR114314
